rapE to phrE operon
Bacillus subtilis 168, SubtiWiki

Genes in order:
1. rapE (BSU_25830): response regulator aspartate phosphatase
2. phrE (BSU_25840): phosphatase (RapE) regulator

Repressed by: codY
Activated by: comA
